Type: protein
Organism: Homo sapiens

Targets:
[this protein] up-regulates PI3K (complex) by binding. PMID 9415396
[this protein] up-regulates PIK3CA by binding. PMID 9415396
[this protein] up-regulates the activity of TP53 by binding. PMID 32606738

Regulator: PIK3R3
Identifier: Q92569
Protein name: Phosphatidylinositol 3-kinase regulatory subunit gamma